A compound

[Properties]
- Formula: C6H6O
- Exact mass: 94.0419
- Mol weight: 94.11

[Reactions]
- L-Tyrosine + H2O <=> this compound + Pyruvate + Ammonia (R00728, EC 4.1.99.2)
- this compound + Oxygen + NADPH + H+ <=> Catechol + NADP+ + H2O (R00815, EC 1.14.13.7)
- 4-Hydroxybenzoate <=> this compound + CO2 (R01238, EC 4.1.1.61)
- S-Adenosyl-L-methionine + this compound <=> S-Adenosyl-L-homocysteine + Anisole (R01239, EC 2.1.1.25)
- this compound + Acetate <=> Phenyl acetate + H2O (R01241, EC 3.1.1.2)
- this compound + ATP + H2O <=> Phenolic phosphate + AMP + Orthophosphate (R05625, EC 2.7.1.238, 2.7.9.-)
- Phenylboronic acid + Oxygen <=> this compound + Boric acid (R07697, EC 1.14.-.-)
- Salicylate <=> this compound + CO2 (R09539, EC 4.1.1.91)
- Benzene + Oxygen + NADH + H+ <=> this compound + NAD+ + H2O (R10042, EC 1.14.13.244)
- this compound + Oxygen + NADH + H+ <=> Catechol + NAD+ + H2O (R10043, EC 1.14.13.244)
- Nicotinate D-ribonucleotide + this compound <=> Nicotinate + Phenyl 5-phospho-alpha-D-ribofuranoside + H+ (R10608, EC 2.4.2.55)
- this compound + FADH2 + Oxygen <=> Catechol + FAD + H2O (R11653, EC 1.14.14.20)
- L-Tyrosine <=> this compound + Dehydroalanine (R12759, EC 4.1.99.2)

[Pathways]
- Tyrosine metabolism (map00350)
- Chlorocyclohexane and chlorobenzene degradation (map00361)
- Benzoate degradation (map00362)
- Aminobenzoate degradation (map00627)
- Metabolic pathways (map01100)
- Microbial metabolism in diverse environments (map01120)
- Degradation of aromatic compounds (map01220)
- Protein digestion and absorption (map04974)
- Chemical carcinogenesis - reactive oxygen species (map05208)

[Modules]
- Benzene degradation, benzene => catechol (M00548)

[Networks]
- CYP-mediated ROS formation (cancer) (nt06251)

The compound described above: Phenol
KEGG compound C00146
Also called: Benzenol; Hydroxybenzene; Phenic acid; Phenylic acid

[Comment]
- Same as: D00033

[Cross-references]
- CAS: 108-95-2
- PubChem: 3446
- ChEBI: 15882
- KNApSAcK: C00002664
- PDB-CCD: IPH[PDBj]
- J-GLOBAL: J2.873H
